H3-3A (H3.3 histone A)
Homo sapiens, PhosphoSitePlus regulatory sites

Protein type: DNA-binding
UniProt: P84243

Modified sites with a known effect (8):
- K9 acetylation: RTKQTARkSTGGKAP | domain Histone | function: phosphorylation | note: detecting S10 phosphorylation with phospho-antibody was disrupted in dual modified peptides with K9ac and K9 monomethyl as was S28 with K27ac | PMID 16185088
- K9 monomethylation: RTKQTARkSTGGKAP | domain Histone | function: phosphorylation | note: detecting S10 phosphorylation with phospho-antibody was disrupted in dual modified peptides with K9ac and K9 monomethyl as was S28 with K27ac | PMID 16185088
- S10 phosphorylation: TKQTARKsTGGKAPR | domain Histone | function: phosphorylation | process: cell cycle regulation | PMID 14583461; 16185088
- K27 acetylation: LATKAARkSAPSTGG | domain Histone | function: phosphorylation | note: detecting S10 phosphorylation with phospho-antibody was disrupted in dual modified peptides with K9ac and K9 monomethyl as was S28 with K27ac | PMID 16185088
- S28 phosphorylation: ATKAARKsAPSTGGV | domain Histone | function: phosphorylation | note: detecting S10 phosphorylation with phospho-antibody was disrupted in dual modified peptides with K9ac and K9 monomethyl as was S28 with K27ac | PMID 16185088
- S31 phosphorylation: AARKSAPsTGGVKKP | domain Histone | function: intracellular localization | note: H3.3S31Ph was accumulated at FKBP5 SE during induction in parental cells | PMID 37638746
- K79 monomethylation: REIAQDFkTDLRFQS | domain Histone | function: molecular association, regulation | protein binding: L3MBTL iso4 (induced) | PMID 23583077
- K79 dimethylation: REIAQDFkTDLRFQS | domain Histone | function: molecular association, regulation | protein binding: L3MBTL iso4 (induced) | PMID 23583077
